Organism: Mycobacterium bovis (strain ATCC BAA-935 / AF2122/97)

Sub-pathway: S-adenosyl-L-methionine from L-methionine
Step 1 of 1: S-adenosylmethionine synthase, gene metK (BQ2027_MB1427), UniProt Q7U051, EC 2.5.1.6
  L-methionine + ATP + H2O = S-adenosyl-L-methionine + phosphate + diphosphate [RHEA:21080]
  Cofactors: Mg(2+), K(+)
  Location: Cytoplasm
  Function: Catalyzes the formation of S-adenosylmethionine (AdoMet) from methionine and ATP. The overall synthetic reaction is composed of two sequential steps, AdoMet formation and the subsequent tripolyphosphate hydrolysis which occurs prior to release of AdoMet from the enzyme.
  Evidence for the pathway: by sequence model

Pathway: S-adenosyl-L-methionine biosynthesis (amino-acid biosynthesis) in Mycobacterium bovis (strain ATCC BAA-935 / AF2122/97).
